Type: protein
Organism: Homo sapiens

Targets:
[this protein] down-regulates the activity of MTOR (indirect). PMID 12271141
[this protein] down-regulates RPS6KB2 (indirect). PMID 12172553
[this protein] up-regulates the activity of TSC1 by binding. PMID 10807585
[this protein] is a component of TSC (complex). PMID 12172553
[this protein] down-regulates the activity of RHEB as a GTPase-activating protein. PMID 15340059

Regulator: TSC2
Identifier: P49815
Protein name: Tuberin